AMP biosynthesis via de novo pathway in Bartonella bacilliformis (strain ATCC 35685 / KC583 / Herrer 020/F12,63)

Class: Purine metabolism

Sub-pathway: AMP from IMP
Step 1 of 2: Adenylosuccinate synthetase, gene purA (BARBAKC583_0285), UniProt A1URK5, EC 6.3.4.4
  IMP + L-aspartate + GTP = N(6)-(1,2-dicarboxyethyl)-AMP + GDP + phosphate + 2 H(+) [RHEA:15753]
  Cofactors: Mg(2+)
  Location: Cytoplasm
  Evidence for the pathway: by sequence model
